EC 3.4.14.5: dipeptidyl-peptidase IV (BRENDA) (part 31 of 33)
Reaction: release of an N-terminal dipeptide, Xaa-Yaa-/-Zaa-, from a polypeptide, preferentially when Yaa is Pro, provided Zaa is neither Pro nor hydroxyproline

Protein in Lactococcus lactis: subsp. cremonis, P8-2-47 [Kiefer-Partsch 1989]; subsp. cremonis nTR [Yan 1992]; studied in [Chich 1995]; subsp. casei LLG [Habibi-Najafi 1994]; spp. lactis NCDO 763 [Zevaco 1990]; ssp. lactis [Lloyd 1991]; pepX (P22346), argR (Q9CE11) (pepX (P22346): ssp. cremoris; argR (Q9CE11): ssp. cremoris) [Rigolet 2002]
Reaction and mechanism in Lactococcus lactis: release of an N-terminal dipeptide, Xaa-Yaa-/-Zaa-, from a polypeptide, preferentially when Yaa is Pro, provided Zaa is neither Pro nor hydroxyproline (active site structure and accessibility) [Rigolet 2002]
Natural substrates and products in Lactococcus lactis: possible role of the enzyme seems to match the high Pro content of beta-casein [Kiefer-Partsch 1989]
Substrates and products in Lactococcus lactis: Ala-Pro-4-nitroanilide + H2O -> Ala-Pro + 4-nitroaniline [Kiefer-Partsch 1989, Zevaco 1990]; beta-casein + H2O -> ? (cleavage of the proline-rich sequence) [Kiefer-Partsch 1989]; Gly-Pro-4-nitroanilide + H2O -> Gly-Pro + 4-nitroaniline [Kiefer-Partsch 1989, Yan 1992, Zevaco 1990, Lloyd 1991]; Ala-Ala-4-nitroanilide + H2O -> Ala-Ala + 4-nitroaniline [Yan 1992]; Arg-Pro-4-nitroanilide + H2O -> Arg-Pro + 4-nitroaniline [Yan 1992, Zevaco 1990]; beta-casomorphin + H2O -> ? [Yan 1992, Zevaco 1990]; Gly-L-Pro-L-Ala + H2O -> Gly-L-Pro + L-Ala [Yan 1992]; His-Pro-Leu + H2O -> ? [Yan 1992]; His-Pro-Tyr + H2O -> ? [Yan 1992]; Leu-Ala-Pro + H2O -> ? [Yan 1992]; Gly-Pro-4-methylcoumarin 7-amide + H2O -> Gly-Pro + 7-amino-4-methylcoumarin [Habibi-Najafi 1994, Lloyd 1991]; Lys-Pro-4-methoxy-2-naphthylamide + H2O -> Lys-Pro + 4-methoxy-2-naphthylamine [Habibi-Najafi 1994]; Glu-Pro-4-methylcoumarin 7-amide + H2O -> Glu-Pro + 7-amino-4-methylcoumarin [Lloyd 1991]; Gly-Ala-4-methylcoumarin 7-amide + H2O -> Gly-Ala + 7-amino-4-methylcoumarin [Lloyd 1991]; Leu-Pro-4-methylcoumarin 7-amide + H2O -> Leu-Pro + 7-amino-4-methylcoumarin [Lloyd 1991]; Lys-Ala-4-methylcoumarin 7-amide + H2O -> Lys-Ala + 7-amino-4-methylcoumarin [Lloyd 1991]; Lys-Ala-7-amido-4-methylcoumarin + H2O -> Lys-Ala + 7-amino-4-methylcoumarin [Lloyd 1991]; Lys-Ala-Val-Pro-Tyr-Pro-Gln + H2O -> ? [Lloyd 1991]; Lys-Pro-4-methylcoumarin 7-amide + H2O -> Lys-Pro + 7-amino-4-methylcoumarin [Lloyd 1991]; Phe-Pro-4-methylcoumarin 7-amide + H2O -> Phe-Pro + 7-amino-4-methylcoumarin [Lloyd 1991]; Phe-Pro-7-amido-4-methylcoumarin + H2O -> Phe-Pro + 7-amino-4-methylcoumarin [Lloyd 1991]; Tyr-Pro-Phe-Pro-Gly-Pro-Ile + H2O -> ? [Lloyd 1991]
Inhibitors (-) in Lactococcus lactis: diisopropyl fluorophosphate [Kiefer-Partsch 1989, Habibi-Najafi 1994, Zevaco 1990]; phenylmethylsulfonyl fluoride [Kiefer-Partsch 1989, Habibi-Najafi 1994, Lloyd 1991]; Ala-Ala (hydrolysis of Gly-Pro-4-nitroanilide) [Yan 1992]; Ala-Pro (hydrolysis of with Gly-Pro-4-nitroanilide) [Yan 1992]; Cu2+ [Yan 1992]; Gly-Ala (hydrolysis of Gly-Pro-4-nitroanilide) [Yan 1992]; Gly-L-Pro (hydrolysis of Gly-Pro-4-nitroanilide) [Yan 1992]; Hg2+ [Yan 1992, Habibi-Najafi 1994]; Leu-Ala (hydrolysis of Gly-Pro-4-nitroanilide) [Yan 1992]; Leu-Pro (hydrolysis of Gly-Pro-4-nitroanilide) [Yan 1992]; Phe-Pro (hydrolysis of Gly-Pro-4-nitroanilide) [Yan 1992]; Pro-Ala (hydrolysis of Gly-Pro-4-nitroanilide) [Yan 1992]; Pro-Gly (hydrolysis of Gly-Pro-4-nitroanilide) [Yan 1992]; Pro-Ile (hydrolysis of Gly-Pro-4-nitroanilide) [Yan 1992]; Pro-Leu (hydrolysis of Gly-Pro-4-nitroanilide) [Yan 1992]; Pro-Met (hydrolysis of Gly-Pro-4-nitroanilide) [Yan 1992]; Pro-Phe (hydrolysis of Gly-Pro-4-nitroanilide) [Yan 1992]; Tyr-Pro (hydrolysis of Gly-Pro-4-nitroanilide) [Yan 1992]; Fe2+ (1 mM, 13% inhibition) [Habibi-Najafi 1994]
KM in Lactococcus lactis: 0.0092 mM for Leu-Pro-7-amido-4-methylcoumarin [Lloyd 1991]; 0.0124 mM for Phe-Pro-7-amido-4-methylcoumarin [Lloyd 1991]; 0.0141 mM for Gly-Pro-7-amido-4-methylcoumarin [Lloyd 1991]; 0.0146 mM for Lys-Pro-7-amido-4-methylcoumarin [Lloyd 1991]; 0.107 mM for Gly-Pro-4-nitroanilide [Lloyd 1991]; 0.231 mM for Lys-Ala-7-amido-4-methylcoumarin [Lloyd 1991]; 0.385 mM for Gly-Ala-7-amido-4-methylcoumarin [Lloyd 1991]; 0.457 mM for Glu-Pro-7-amido-4-methylcoumarin [Lloyd 1991]
kcat in Lactococcus lactis: 26 s-1 for Ala-Ala-4-nitroanilide [Yan 1992]; 120 s-1 for Leu-Ala-Pro [Yan 1992]; 178 s-1 for Gly-Pro-4-nitroanilide [Yan 1992]; 181 s-1 for Arg-Pro-4-nitroanilide [Yan 1992]; 418 s-1 for His-Pro-Leu [Yan 1992]; 670 s-1 for His-Pro-Tyr [Yan 1992]; 2180 s-1 for Gly-Pro-Ala [Yan 1992]; 2.1 s-1 for Gly-Ala-7-amido-4-methylcoumarin [Lloyd 1991]; 17.1 s-1 for Lys-Ala-7-amido-4-methylcoumarin [Lloyd 1991]; 43.8 s-1 for Leu-Pro-7-amido-4-methylcoumarin [Lloyd 1991]; 61.6 s-1 for Lys-Pro-7-amido-4-methylcoumarin [Lloyd 1991]; 62.1 s-1 for Gly-Pro-4-nitroanilide [Lloyd 1991]; 62.9 s-1 for Glu-Pro-7-amido-4-methylcoumarin [Lloyd 1991]; 69.8 s-1 for Gly-Pro-7-amido-4-methylcoumarin [Lloyd 1991]; 78.4 s-1 for Phe-Pro-7-amido-4-methylcoumarin [Lloyd 1991]
Specific activity in Lactococcus lactis: 90 µmol/min/mg [Kiefer-Partsch 1989]; 40.7 µmol/min/mg [Lloyd 1991]
Localisation in Lactococcus lactis: membrane (loosely bound to inner cell membrane) [Yan 1992]; intracellular [Zevaco 1990]
Subunits in Lactococcus lactis: dimer (2 * 90000, SDS-PAGE) [Kiefer-Partsch 1989]; x * 87500, SDS-PAGE [Chich 1995]; dimer (2 * 85000, SDS-PAGE) [Zevaco 1990]; x * 82000-83000, SDS-PAGE [Lloyd 1991]; dimer (homodimeric enzyme, crystal structure, overall fold and structure of the dimer and dimer interface, overview) [Rigolet 2002]
Molecular weight in Lactococcus lactis: 90000 Da (2 * 90000, SDS-PAGE) [Kiefer-Partsch 1989]; 87500 Da (x * 87500, SDS-PAGE) [Chich 1995]; 85000 Da (2 * 85000, SDS-PAGE) [Zevaco 1990]; 190000 Da (gel filtration) [Zevaco 1990]; 150000 Da (gel filtration) [Lloyd 1991]
pH optimum in Lactococcus lactis: 7 [Kiefer-Partsch 1989]; 7 (two optima at pH 7.0 and at pH 9.5) [Habibi-Najafi 1994]; 9.5 (two optima at pH 7.0 and at pH 9.5) [Habibi-Najafi 1994]; 8.5 [Zevaco 1990]
pH range in Lactococcus lactis: 5-10.5 (pH 5.0: about 55% of maximal activity, pH 10.5: about 30% of maximal activity) [Habibi-Najafi 1994]; 5.5-8.5 (pH 5.5: about 50% of maximal activity, pH 8.5: optimum) [Zevaco 1990]
Temperature optimum in Lactococcus lactis: 45-50 °C [Kiefer-Partsch 1989]; 50 °C [Habibi-Najafi 1994]; 40-45 °C [Zevaco 1990]
Temperature range in Lactococcus lactis: 15-55 °C (15°C: about 30% of maximal activity, 55°C: about 40% of maximal activity) [Habibi-Najafi 1994]
pH stability in Lactococcus lactis: 9 (12 h, stable below) [Habibi-Najafi 1994]; 10 (1 h, stable below) [Habibi-Najafi 1994]
Thermal stability in Lactococcus lactis: 50 °C (rapid inactivation above) [Kiefer-Partsch 1989]
Crystal structure in Lactococcus lactis: purified recombinant enzyme, hanging drop method using 5-10% PEG 4000, pH 5.2, 18°C, preparation of heavy atom derivatives, X-ray diffraction structure determination and analysis at 2.2 A resolution [Rigolet 2002]
Cloning in Lactococcus lactis: overexpression in Escherichia coli [Chich 1995]; expression in Escherichia coli [Rigolet 2002]
Names used in Lactococcus lactis: enzyme belongs to the SC clan that includes 38 families of peptidases, and is the prototype of the S15 family [Rigolet 2002]; PepX [Rigolet 2002]; X-PDAP [Rigolet 2002]; X-prolyl dipeptidyl aminopeptidase [Rigolet 2002]

Protein in Hordeum vulgare: studied in [Davy 2000]
Reaction and mechanism in Hordeum vulgare: release of an N-terminal dipeptide, Xaa-Yaa-/-Zaa-, from a polypeptide, preferentially when Yaa is Pro, provided Zaa is neither Pro nor hydroxyproline (serine protease) [Davy 2000]
Substrates and products in Hordeum vulgare: Ala-Pro-7-amido-4-methylcoumarin + H2O -> Ala-Pro + 7-amino-4-methylcoumarin [Davy 2000]; Arg-Pro-7-amido-4-methylcoumarin + H2O -> Arg-Pro + 7-amino-4-methylcoumarin (high activity) [Davy 2000]; Asn-Pro-7-amido-4-methylcoumarin + H2O -> Asn-Pro + 7-amino-4-methylcoumarin [Davy 2000]; Asp-Pro-7-amido-4-methylcoumarin + H2O -> Asp-Pro + 7-amino-4-methylcoumarin (low activity) [Davy 2000]; beta-casomorphin + H2O -> fragments (cleavage sites: YP-/-FP-/-GP-/-IGP-/-RP) [Davy 2000]; des-Pro2-bradykinin + H2O -> fragments (cleavage sites: RP-/-GFSPFR) [Davy 2000]; Gln-Pro-7-amido-4-methylcoumarin + H2O -> Gln-Pro + 7-amino-4-methylcoumarin [Davy 2000]; Glu-Pro-7-amido-4-methylcoumarin + H2O -> Glu-Pro + 7-amino-4-methylcoumarin (low activity) [Davy 2000]; Gly-Pro-7-amido-4-methylcoumarin + H2O -> Gly-Pro + 7-amino-4-methylcoumarin [Davy 2000]; His-Pro-7-amido-4-methylcoumarin + H2O -> His-Pro + 7-amino-4-methylcoumarin [Davy 2000]; Ile-Pro-7-amido-4-methylcoumarin + H2O -> Ile-Pro + 7-amino-4-methylcoumarin [Davy 2000]; L-Thr-L-Pro-7-amido-4-methylcoumarin + H2O -> L-Thr-L-Pro + 7-amino-4-methylcoumarin [Davy 2000]; Leu-Pro-7-amido-4-methylcoumarin + H2O -> Leu-Pro + 7-amino-4-methylcoumarin [Davy 2000]; Lys-Ala-7-amido-4-methylcoumarin + H2O -> Lys-Ala + 7-amino-4-methylcoumarin [Davy 2000]; Lys-Pro-7-amido-4-methylcoumarin + H2O -> Lys-Pro + 7-amino-4-methylcoumarin (best substrate) [Davy 2000]; Met-Pro-7-amido-4-methylcoumarin + H2O -> Met-Pro + 7-amino-4-methylcoumarin [Davy 2000]; substrate specificity study, no activity with bradykinin, Pro-7-amido-4-methylcoumarin, benzyloxycarbonyl-Gly-Pro-7-amido-4-methylcoumarin, and benzyloxycarbonyl-Phe-Ala-7-amido-4-methylcoumarin [Davy 2000]; Phe-Pro-7-amido-4-methylcoumarin + H2O -> Phe-Pro + 7-amino-4-methylcoumarin (low activity) [Davy 2000]; Pro-Pro-7-amido-4-methylcoumarin + H2O -> Pro-Pro + 7-amino-4-methylcoumarin [Davy 2000]; Ser-Pro-7-amido-4-methylcoumarin + H2O -> Ser-Pro + 7-amino-4-methylcoumarin [Davy 2000]; substance P + H2O -> substance P peptide fragments (cleavage sites: RP-/-KP-/-QQFFGLM) [Davy 2000]; Tyr-Pro-7-amido-4-methylcoumarin + H2O -> Tyr-Pro + 7-amino-4-methylcoumarin [Davy 2000]
Inhibitors (-) in Hordeum vulgare: 4-(2-aminoethyl)benzenesulfonyl fluoride (i.e. AEBSF) [Davy 2000]; Diprotin A (specific inhibition) [Davy 2000]; Diprotin B (specific inhibition) [Davy 2000]; no inhibition by EDTA, E-64, pepstatin A or leupeptin [Davy 2000]; PMSF [Davy 2000]
KM in Hordeum vulgare: 0.000071 mM for Lys-Pro-7-amido-4-methylcoumarin (pH 7.2, 25°C) [Davy 2000]; 0.00009 mM for Arg-Pro-7-amido-4-methylcoumarin (pH 7.2, 25°C) [Davy 2000]; 0.00034 mM for Ala-Pro-7-amido-4-methylcoumarin (pH 7.2, 25°C) [Davy 2000]; 0.00065 mM for Phe-Pro-7-amido-4-methylcoumarin (pH 7.2, 25°C) [Davy 2000]; 0.0007 mM for Ile-Pro-7-amido-4-methylcoumarin (pH 7.2, 25°C) [Davy 2000]; 0.00073 mM for Tyr-Pro-7-amido-4-methylcoumarin (pH 7.2, 25°C) [Davy 2000]; 0.00093 mM for L-Thr-L-Pro-7-amido-4-methylcoumarin (pH 7.2, 25°C) [Davy 2000]; 0.00103 mM for His-Pro-7-amido-4-methylcoumarin (pH 7.2, 25°C) [Davy 2000]; 0.00109 mM for Leu-Pro-7-amido-4-methylcoumarin (pH 7.2, 25°C) [Davy 2000]; 0.0011 mM for Pro-Pro-7-amido-4-methylcoumarin (pH 7.2, 25°C) [Davy 2000]; 0.00126 mM for Ser-Pro-7-amido-4-methylcoumarin (pH 7.2, 25°C) [Davy 2000]; 0.00138 mM for Gln-Pro-7-amido-4-methylcoumarin (pH 7.2, 25°C) [Davy 2000]; 0.00217 mM for Met-Pro-7-amido-4-methylcoumarin (pH 7.2, 25°C) [Davy 2000]; 0.00298 mM for Glu-Pro-7-amido-4-methylcoumarin (pH 7.2, 25°C) [Davy 2000]; 0.00324 mM for Asn-Pro-7-amido-4-methylcoumarin (pH 7.2, 25°C) [Davy 2000]; 0.00374 mM for Lys-Ala-7-amido-4-methylcoumarin (pH 7.2, 25°C) [Davy 2000]; 0.00688 mM for Gly-Pro-7-amido-4-methylcoumarin (pH 7.2, 25°C) [Davy 2000]; 0.00888 mM for Asp-Pro-7-amido-4-methylcoumarin (pH 7.2, 25°C) [Davy 2000]
kcat in Hordeum vulgare: 1.8 s-1 for Phe-Pro-7-amido-4-methylcoumarin (pH 7.2, 25°C) [Davy 2000]; 4.6 s-1 for Asp-Pro-7-amido-4-methylcoumarin (pH 7.2, 25°C) [Davy 2000]; 10 s-1 for Glu-Pro-7-amido-4-methylcoumarin (pH 7.2, 25°C) [Davy 2000]; 10 s-1 for Gln-Pro-7-amido-4-methylcoumarin (pH 7.2, 25°C) [Davy 2000]; 22 s-1 for Leu-Pro-7-amido-4-methylcoumarin (pH 7.2, 25°C) [Davy 2000]; 23 s-1 for Ala-Pro-7-amido-4-methylcoumarin (pH 7.2, 25°C) [Davy 2000]; 35 s-1 for Asn-Pro-7-amido-4-methylcoumarin (pH 7.2, 25°C) [Davy 2000]; 41 s-1 for His-Pro-7-amido-4-methylcoumarin (pH 7.2, 25°C) [Davy 2000]; 41 s-1 for Pro-Pro-7-amido-4-methylcoumarin (pH 7.2, 25°C) [Davy 2000]; 58 s-1 for Ser-Pro-7-amido-4-methylcoumarin (pH 7.2, 25°C) [Davy 2000]; 60 s-1 for Gly-Pro-7-amido-4-methylcoumarin (pH 7.2, 25°C) [Davy 2000]; 67 s-1 for Ile-Pro-7-amido-4-methylcoumarin (pH 7.2, 25°C) [Davy 2000]; 71 s-1 for Arg-Pro-7-amido-4-methylcoumarin (pH 7.2, 25°C) [Davy 2000]; 90 s-1 for Lys-Pro-7-amido-4-methylcoumarin (pH 7.2, 25°C) [Davy 2000]; 92 s-1 for Lys-Ala-7-amido-4-methylcoumarin (pH 7.2, 25°C) [Davy 2000]; 99 s-1 for Tyr-Pro-7-amido-4-methylcoumarin (pH 7.2, 25°C) [Davy 2000]; 102 s-1 for Met-Pro-7-amido-4-methylcoumarin (pH 7.2, 25°C) [Davy 2000]; 117 s-1 for L-Thr-L-Pro-7-amido-4-methylcoumarin (pH 7.2, 25°C) [Davy 2000]
Specific activity in Hordeum vulgare: purified enzyme [Davy 2000]
Source tissue in Hordeum vulgare: seed (malt from green barley) [Davy 2000]
Post-translational modification in Hordeum vulgare: glycoprotein (the deglycosylated enzyme is still active) [Davy 2000]
Subunits in Hordeum vulgare: monomer (1 * 105000, SDS-PAGE, 1 * 85000, deglycosylated enzyme, SDS-PAGE) [Davy 2000]
Molecular weight in Hordeum vulgare: 85000 Da (1 * 105000, SDS-PAGE, 1 * 85000, deglycosylated enzyme, SDS-PAGE) [Davy 2000]; 105000 Da (gel filtration) [Davy 2000]
pH optimum in Hordeum vulgare: 7.2 [Davy 2000]
pH range in Hordeum vulgare: 5.5-9 [Davy 2000]
Temperature optimum in Hordeum vulgare: 25 °C (assay at) [Davy 2000]
pI in Hordeum vulgare: 3.6 (isoelectric focusing) [Davy 2000]
Purification in Hordeum vulgare: from green barley malt, more than 43000fold [Davy 2000]
Names used in Hordeum vulgare: dipeptidyl peptidase IV [Davy 2000]; DPPIV [Davy 2000]

Protein in Porphyromonas gingivalis: studied in [Lambeir 2003, Rea 2004]; O66223 (periodontal pathogen, strain W38, gene dpp) [Kumagai 2000]
Reaction and mechanism in Porphyromonas gingivalis: release of an N-terminal dipeptide, Xaa-Yaa-/-Zaa-, from a polypeptide, preferentially when Yaa is Pro, provided Zaa is neither Pro nor hydroxyproline (conserved residues Ser624, Asp702, and His734 form a catalytic triad and are involved in the catalytic reaction, Ser593 is likely to be the catalytic serine of the serine protease) [Kumagai 2000]
Substrates and products in Porphyromonas gingivalis: Ala-Pro-4-nitroanilide + H2O -> Ala-Pro + 4-nitroaniline [Lambeir 2003]; Asn-Pro-4-nitroanilide + H2O -> Asn-Pro + 4-nitroaniline (poor substrate) [Lambeir 2003]; Gly-Ala-4-nitroanilide + H2O -> Gly-Ala + 4-nitroaniline (poor substrate) [Lambeir 2003]; Gly-Pro-4-nitroanilide + H2O -> Gly-Pro + 4-nitroaniline (low activity) [Lambeir 2003]; His-Ala-4-nitroanilide + H2O -> His-Ala + 4-nitroaniline (poor substrate) [Lambeir 2003]; His-Pro-4-nitroanilide + H2O -> His-Pro + 4-nitroaniline (low activity) [Lambeir 2003]; Ile-Pro-4-nitroanilide + H2O -> Ile-Pro + 4-nitroaniline (low activity) [Lambeir 2003]; Lys-Ala-4-nitroanilide + H2O -> Lys-Ala + 4-nitroaniline [Lambeir 2003]; Lys-Pro-4-nitroanilide + H2O -> Lys-Pro + 4-nitroaniline [Lambeir 2003]; substrate specificty [Lambeir 2003]; Phe-Pro-4-nitroanilide + H2O -> Phe-Pro + 4-nitroaniline (low activity) [Lambeir 2003]; Pro-Ala-4-nitroanilide + H2O -> Pro-Ala + 4-nitroaniline [Lambeir 2003]; Pro-Pro-4-nitroanilide + H2O -> Pro-Pro + 4-nitroaniline [Lambeir 2003]; Ser-Pro-4-nitroanilide + H2O -> Ser-Pro + 4-nitroaniline (low activity) [Lambeir 2003]; Tyr-Ala-4-nitroanilide + H2O -> Tyr-Ala + 4-nitroaniline (poor substrate) [Lambeir 2003]; Tyr-Pro-4-nitroanilide + H2O -> Tyr-Pro + 4-nitroaniline [Lambeir 2003]; Val-Pro-4-nitroanilide + H2O -> Val-Pro + 4-nitroaniline (best substrate) [Lambeir 2003]; Gly-Pro-4-nitroanilide + H2O -> Gly-Pro + 4-nitroaniline [Kumagai 2000]; the enzyme does not bind to adenosine deaminase, EC 3.5.4.4 [Kumagai 2000]; QPDAINAP + H2O -> Gln-Pro + DAINAP (peptide sequence corresponds to the N-terminus of human MCP1 protein) [Kumagai 2000]; SPYSSDTT + H2O -> Ser-Pro + YSSDTT (peptide sequence corresponds to the N-terminus of human RANTES protein) [Kumagai 2000]
Activators (+) in Porphyromonas gingivalis: not affected by dithiothreitol [Kumagai 2000]
Inhibitors (-) in Porphyromonas gingivalis: 1-(L-alanyl)pyrrolidine (reversible) [Lambeir 2003]; 1-(L-cyclohexylalanyl)piperidine (reversible) [Lambeir 2003]; 1-(L-cyclohexylalanyl)pyrrolidine (reversible) [Lambeir 2003]; 1-(L-isoleucyl)-1,2,5,6-tetrahydropyridine (reversible) [Lambeir 2003]; 1-(L-isoleucyl)-3(R,S)-azidopyrrolidine (reversible) [Lambeir 2003]; 1-(L-isoleucyl)-3(R,S)-chloropyrrolidine (reversible) [Lambeir 2003]; 1-(L-isoleucyl)-3(R,S)-hydroxypyrrolidine (reversible) [Lambeir 2003]; 1-(L-isoleucyl)-3-pyrroline (reversible) [Lambeir 2003]; 1-(L-isoleucyl)hexamethyleneimine (reversible) [Lambeir 2003]; 1-(L-isoleucyl)piperidine (reversible) [Lambeir 2003]; 1-(L-isoleucyl)pyrrolidine (reversible) [Lambeir 2003]; 1-(L-lysyl)piperidine (reversible) [Lambeir 2003]; 1-(L-lysyl)pyrrolidine (reversible) [Lambeir 2003]; 1-(L-phenylalanyl)pyrrolidine (reversible) [Lambeir 2003]; 1-(L-prolyl)pyrrolidine (reversible) [Lambeir 2003]; 1-(L-tyrosyl)pyrrolidine (reversible) [Lambeir 2003]; 1-(L-valyl)pyrrolidine (reversible) [Lambeir 2003]; bis(4-acetamidophenyl) 1-((S)-prolyl)pyrrolidine-2(R,S)-phosphonate (i.e. AB192) [Lambeir 2003]; bis(4-[(ethoxycarbonyl)-methylaminocarbonyl]-phenyl) 1-((S)-prolyl)pyrrolidine-2-(R,S)-phosphonate (i.e. AB207) [Lambeir 2003]; not affected by dithiothreitol [Kumagai 2000]
KM in Porphyromonas gingivalis: 0.21 mM for Gly-Pro-4-nitroanilide (recombinant enzyme, pH 7.5, 25°C) [Kumagai 2000]; 0.28 mM for Gly-Pro-4-nitroanilide (native enzyme, pH 7.5, 25°C) [Kumagai 2000]
Specific activity in Porphyromonas gingivalis: 0.002 µmol/min/mg (below, mutant enzymes) [Kumagai 2000]; 15 µmol/min/mg (purified native enzyme) [Kumagai 2000]
Variants in Porphyromonas gingivalis: D702A (site-directed mutagenesis, highly reduced activity compared to the wild-type enzyme) [Kumagai 2000]; H743A (site-directed mutagenesis, highly reduced activity compared to the wild-type enzyme) [Kumagai 2000]; compared to the wild-type strain, an enzyme-deficient mutant strain leads to less severe infections and a faster recovery from the infection when injected into mice [Kumagai 2000]; S624A (site-directed mutagenesis, highly reduced activity compared to the wild-type enzyme) [Kumagai 2000]
Subunits in Porphyromonas gingivalis: dimer (2 * 74000, native enzyme, SDS-PAGE) [Kumagai 2000]
Molecular weight in Porphyromonas gingivalis: 74000 Da (2 * 74000, native enzyme, SDS-PAGE) [Kumagai 2000]; 140000 Da (native enzyme, gel filtration) [Kumagai 2000]
pH optimum in Porphyromonas gingivalis: 8 (native enzyme) [Kumagai 2000]
Temperature optimum in Porphyromonas gingivalis: 25 °C (assay at) [Kumagai 2000]
Thermal stability in Porphyromonas gingivalis: 50 °C (native enzyme, 30 min, 70% remaining activity) [Kumagai 2000]
Crystal structure in Porphyromonas gingivalis: hanging-drop vapour-diffusion technique in 40% 2-methyl-2,4-pentanediol and 100 mM Tris/HCl pH 8.0. Diffraction data to 2.7 A resolution are collected using synchrotron radiation. The crystals belong to space group P2(1), with unit-cell parameters a = 117.0 A, b = 112.9 A, c = 310.0 A, beta = 95°. There are ten molecules per asymmetric unit, indicating a solvent content of 50% [Rea 2004]
Cloning in Porphyromonas gingivalis: DNA and amino acid sequence determination and analysis, overexpression in Escherichia coli [Kumagai 2000]; overexpression in Escherichia coli as an N-terminal His-tag fusion protein [Rea 2004]
Purification in Porphyromonas gingivalis: native enzyme 1000fold to homogeneity, and recombinant enzyme from Escherichia coli [Kumagai 2000]; recombinant His-tag fusion protein [Rea 2004]
Names used in Porphyromonas gingivalis: dipeptidyl peptidase IV [Lambeir 2003]; DPP IV [Lambeir 2003]; dipeptidyl aminopeptidase IV [Kumagai 2000]; DPPIV [Kumagai 2000]

Protein in Lactobacillus helveticus: CNRZ 32 [Khalid 1990]; LHE-511 [Miyakawa 1994]
Substrates and products in Lactobacillus helveticus: Ala-Ala-4-nitroanilide + H2O -> Ala-Ala + 4-nitroaniline (2% of the activity with Gly-Pro-4-nitroanilide) [Khalid 1990]; Ala-Pro-Gly + H2O -> Ala-Pro + Gly (11% of the activity with Gly-Pro-4-nitroanilide) [Khalid 1990]; Arg-Pro-4-nitroanilide + H2O -> Arg-Pro + 4-nitroaniline (130% of the activity with Gly-Pro-4-nitroanilide) [Khalid 1990]; Gly-Pro-4-nitroanilide + H2O -> Gly-Pro + 4-nitroaniline [Khalid 1990, Miyakawa 1994]; Ala-Ala-4-nitroanilide + H2O -> Ala-Ala + 4-nitroaniline [Miyakawa 1994]; Ala-Pro-4-nitroanilide + H2O -> Ala-Pro + 4-nitroaniline [Miyakawa 1994]; Arg-Pro-4-nitroanilide + H2O -> Arg-Pro + 4-nitroaniline [Miyakawa 1994]; Arg-Pro-Pro + H2O -> ? [Miyakawa 1994]; Gly-Pro-Arg + H2O -> Gly-Pro + Arg [Miyakawa 1994]; Ile-Pro-Ile + H2O -> ? [Miyakawa 1994]; Val-Pro-Leu + H2O -> ? [Miyakawa 1994]
Metals and ions in Lactobacillus helveticus: Ca2+ (0.1-2.5 mM, activates) [Khalid 1990]; K+ (10-50 mM, activates) [Khalid 1990]; Mg2+ (2.5 mM, activates) [Khalid 1990]; Na+ (10-50 mM, activates) [Khalid 1990]
Inhibitors (-) in Lactobacillus helveticus: 1,10-phenanthroline (1.0 mM, 14 mM 40°C, partial) [Khalid 1990]; Cu2+ (0.1-2.5 mM) [Khalid 1990]; diisopropyl fluorophosphate (1.0 mM, 2 h, 40°C, complete inhibition) [Khalid 1990]; EDTA (1.0 mM, 40°C, 20 h, partial) [Khalid 1990]; Hg2+ (0.1-2.5 mM) [Khalid 1990]; iodoacetate (1.0 mM, partial) [Khalid 1990]; NEM (1.0 mM, partial) [Khalid 1990]; PCMB (1.0 mM, 15 min, 40°C, complete inhibition) [Khalid 1990]; phenylmethylsulfonyl fluoride (1.0 mM, partial) [Khalid 1990]; Zn2+ (0.1-2.5 mM) [Khalid 1990]; 1,10-phenanthroline [Miyakawa 1994]; Cu2+ [Miyakawa 1994]; diisopropyl fluorophosphate [Miyakawa 1994]; dithiothreitol [Miyakawa 1994]; EDTA [Miyakawa 1994]; Hg2+ [Miyakawa 1994]; NEM [Miyakawa 1994]; PCMB [Miyakawa 1994]; phenylmethylsulfonyl fluoride [Miyakawa 1994]
Specific activity in Lactobacillus helveticus: 20.2 µmol/min/mg [Miyakawa 1994]
Subunits in Lactobacillus helveticus: monomer (1 * 72000, SDS-PAGE) [Khalid 1990]; monomer (1 * 87000, SDS-PAGE) [Miyakawa 1994]
Molecular weight in Lactobacillus helveticus: 72000 Da (non-denaturing PAGE) [Khalid 1990]; 87000 Da (1 * 87000, SDS-PAGE) [Miyakawa 1994]; 93000 Da (gel filtration) [Miyakawa 1994]
pH optimum in Lactobacillus helveticus: 7 (hydrolysis of Gly-Pro-p-nitroanilide) [Khalid 1990]; 6.5 [Miyakawa 1994]
pH range in Lactobacillus helveticus: 5-8.5 (pH 5.0: about 50% of maximal activity, pH 8.5: about 60% of maximal activity) [Khalid 1990]; 5-8 (pH 5.0: about 50% of maximal activity, pH 8.0: about 60% of maximal activity) [Miyakawa 1994]
Temperature optimum in Lactobacillus helveticus: 40 °C [Khalid 1990]; 50 °C [Miyakawa 1994]
Temperature range in Lactobacillus helveticus: 5-60 °C (about 40% of maximal activity at 5°C and at 60°C) [Khalid 1990]
pH stability in Lactobacillus helveticus: 4.5-7.5 (37°C, 60 min, stable) [Miyakawa 1994]
Thermal stability in Lactobacillus helveticus: 60 °C (30 min, about 40% loss of activity) [Miyakawa 1994]

Protein in Bos taurus: studied in [Brownlees 1992, Ruth 2007, Dubois 2008, Diez-Torrubia 2010, Sharoyan 2013]
Natural substrates and products in Bos taurus: glucagon-like peptide 1 + H2O -> ? [Dubois 2008]; glucose-dependent insulinotropic polypeptide + H2O -> ? [Dubois 2008]; neuropeptide Y + H2O -> ? [Dubois 2008]; peptide YY + H2O -> ? [Dubois 2008]; XaaPro dipeptides linked to a free amino group present on an aromatic ring or on a sugar entity are prodrugs that efficiently release the parent drug upon conversion by DPPIV [Diez-Torrubia 2010]
Substrates and products in Bos taurus: Gly-Pro-4-methylcoumarin 7-amide + H2O -> Gly-Pro + 7-amino-4-methylcoumarin [Brownlees 1992]; Gly-Pro-4-methylcoumarin-7-amide + H2O -> Gly-Pro + 7-amino-4-methylcoumarin [Ruth 2007]; Gly-L-Pro-4-nitroanilide -> Gly-L-Pro + 4-nitroaniline [Dubois 2008]; L-Ala-L-Pro-4-nitroanilide -> L-Ala-L-Pro + 4-nitroaniline [Dubois 2008]; L-Arg-L-Pro-4-nitroanilide -> L-Arg-L-Pro + 4-nitroaniline [Dubois 2008]; L-Asp-L-Pro-6-aminoquinolide + H2O -> L-Asp-L-Pro + 6-aminoquinoline [Diez-Torrubia 2010]; L-Val-L-Ala-L-Val-L-Pro + H2O -> ? [Diez-Torrubia 2010]; L-Val-L-Pro-6-aminoquinolide + H2O -> L-Val-L-Pro + 6-aminoquinoline [Diez-Torrubia 2010]; L-Val-L-Pro-doxorubicin + H2O -> L-Val-L-Pro + doxorubicin [Diez-Torrubia 2010]; L-Val-L-Pro-L-Val-L-Pro-beta-D-arabinofuranosyladenosine + H2O -> L-Val-L-Pro-L-Val-L-Pro + beta-D-arabinofuranosyladenosine [Diez-Torrubia 2010]; L-Val-L-Pro-L-Val-L-Pro-beta-D-arabinofuranosylcytosine + H2O -> L-Val-L-Pro-L-Val-L-Pro + beta-D-arabinofuranosylcytosine [Diez-Torrubia 2010]; amyloid beta40 + H2O -> ? (product: enzyme is able to truncate the commercial amyloid beta40 and amyloid beta42 peptides, to hinder the fibril formation by them and to participate in the disaggregation of preformed fibrils of these peptides) [Sharoyan 2013]; amyloid beta42 + H2O -> ? (product: enzyme is able to truncate the commercial amyloid beta40 and amyloid beta42 peptides, to hinder the fibril formation by them and to participate in the disaggregation of preformed fibrils of these peptides) [Sharoyan 2013]
Inhibitors (-) in Bos taurus: bacitracin [Brownlees 1992]; bis-(4-nitrophenylphosphate) [Brownlees 1992]; AB192 (i.e. bis(4-acetamidophenyl) 1-((S)-prolyl)pyrrolidine-2(R,S)-phosphonate hydrochloride) [Dubois 2008]; vildagliptin (specific inhibitor of DPPIV) [Diez-Torrubia 2010]
KM in Bos taurus: 0.0707 mM for Gly-Pro-7-amido-4-methylcoumarin [Brownlees 1992]; 0.0375 mM for amyloid beta40 (pH 7.4, 37°C) [Sharoyan 2013]; 0.138 mM for amyloid beta42 (pH 7.4, 37°C) [Sharoyan 2013]
kcat in Bos taurus: 0.027 s-1 for amyloid beta42 (pH 7.4, 37°C) [Sharoyan 2013]; 0.063 s-1 for amyloid beta40 (pH 7.4, 37°C) [Sharoyan 2013]
kcat/KM in Bos taurus: 0.195 mM-1 s-1 for amyloid beta42 (pH 7.4, 37°C) [Sharoyan 2013]; 1.7 mM-1 s-1 for amyloid beta40 (pH 7.4, 37°C) [Sharoyan 2013]
Specific activity in Bos taurus: 28.09 µmol/min/mg [Brownlees 1992]
Source tissue in Bos taurus: kidney (microvillar membrane) [Brownlees 1992]; blood serum [Ruth 2007]; testis [Dubois 2008]; serum [Diez-Torrubia 2010]; kidney [Sharoyan 2013]
Subunits in Bos taurus: x * 106000, SDS-PAGE [Brownlees 1992]
Molecular weight in Bos taurus: 106000 Da (x * 106000, SDS-PAGE) [Brownlees 1992]; 230000 Da (gel filtration) [Brownlees 1992]; 345000 Da (non-denaturing PAGE) [Brownlees 1992]
pH optimum in Bos taurus: 8 (hydrolysis of Gly-Pro-7-amido-4-methylcoumarin) [Brownlees 1992]
Organic solvents in Bos taurus: acetonitrile (70% (v/v), incubation for 1 h at room temperature results in 50% inactivation) [Ruth 2007]; dimethyl sulfoxide (54% (v/v), incubation for 1 h at room temperature results in 50% inactivation) [Ruth 2007]; dimethylformamide (47% (v/v), incubation for 1 h at room temperatur results in 50% inactivation) [Ruth 2007]; tetrahydrofuran (33% (v), incubation for 1 h at room temperature results in 50% inactivation) [Ruth 2007]
Purification in Bos taurus: DEAE Sepharose column chromatography Con A-Sepharose column chromatography, HiTrap nickel-chelating column chromatography, HiTrap phenyl column chromatography, ammonium sulfate precipitation, HiTrap Q column chromatography, Superdex 200 gel filtration, and Lys-isoindole affinity gel filtration [Dubois 2008]
Application in Bos taurus: medicine (enzyme is able to truncate the commercial amyloid beta40 and amyloid beta42 peptides, to hinder the fibril formation by them and to participate in the disaggregation of preformed fibrils of these peptides. Dipeptidyl peptidase IV hinders the peptide aggregation/fibrillation during 3-4 days incubation in 20 mM phosphate buffer, pH 7.4, 37°C by 50-80%. In the presence of dipeptidyl peptidase IV, the preformed fibrils are disaggregated by 30-40%) [Sharoyan 2013]
Names used in Bos taurus: dipeptidyl peptidase IV [Ruth 2007, Diez-Torrubia 2010]; dipeptidyl peptidase-4 [Dubois 2008]; DPPIV [Dubois 2008, Diez-Torrubia 2010]

References:
[Khalid 1990] Khalid, N.M.; Marth, E.H. Purification and partial characterization of a prolyl-dipeptidyl aminopeptidase from Lactobacillus helveticus CNRZ 32 (1990), Appl. Environ. Microbiol., 56, 381-388.
[Kiefer-Partsch 1989] Kiefer-Partsch, B.; Bockelmann, W.; Geis, A.; Teuber, M. Purification of an X-prolyl-dipeptidyl aminopeptidase from the cell wall proteolytic system of Lactococcus lactis subsp. Cremoris (1989), Appl. Microbiol. Biotechnol., 31, 75-78.
[Yan 1992] Yan, T.R.; Ho, S.C.; Hou, C.L. Catalytic properties of X-prolyl dipeptidyl aminopeptidase from Lactococcus lactis subsp. cremoris nTR (1992), Biosci. Biotechnol. Biochem., 56, 704-707.
[Chich 1995] Chich, J.F.; Rigolet, P.; Nardi, M.; Gripon, J.C.; Ribadeau-Dumas, B.; Brunie, S. Purification, crystallization, and preliminary X-ray analysis of PepX, an X-prolyl dipeptidyl aminopeptidase from Lactococcus lactis (1995), Proteins Struct. Funct. Genet., 23, 278-281.
[Habibi-Najafi 1994] Habibi-Najafi, M.B.; Lee, B.H. Purification and characterization of X-prolyl dipeptidyl peptidase from Lactobacillus casei subsp. casei LLG (1994), Appl. Microbiol. Biotechnol., 42, 280-286.
[Zevaco 1990] Zevaco, C.; Monnet, V.; Gripon, J.C. Intracellular X-prolyl dipeptidyl peptidase from Lactococcus lactis spp. lactis: purification and properties (1990), J. Appl. Bacteriol., 68, 357-366.
[Miyakawa 1994] Miyakawa, H.; Hashimoto, I.; Nakamura, T.; Ishibashi, N.; Shimamura, S.; Igoshi, K. Purification and characterization of an X-prolyl dipeptidyl aminopeptidase from Lactobacillus helveticus LHE-511 (1994), Milchwissenschaft, 49, 670-673.
[Brownlees 1992] Brownlees, J.; Williams, C.H.; Brennan, G.P.; Halton, D.W. Purification and immunochemical studies of dipeptidyl peptidase IV from bovine kidney (1992), Biol. Chem. Hoppe-Seyler, 373, 911-914.
[Lloyd 1991] Lloyd, R.J.; Pritchard, G.G Characterization of X-prolyl dipeptidyl aminopeptidase from Lactococcus lactis subsp. Lactis (1991), J. Gen. Microbiol., 137, 49-55.
[Rigolet 2002] Rigolet, P.; Mechin, I.; Delage, M.M.; Chich, J.F. The structural basis for catalysis and specificity of the X-prolyl dipeptidyl aminopeptidase from Lactococcus lactis (2002), Structure, 10, 1383-1394.
[Lambeir 2003] Lambeir, A.M.; Rea, D.; Fulop, V.; Kumagai, Y.; Augustyns, K.; De Meester, I.; Haemers, A.; Scharpe, S. Exploration of the active site of dipeptidyl peptidase IV from Porphyromonas gingivalis: comparison with the human enzyme (2003), Adv. Exp. Med. Biol., 524, 29-35.
[Kumagai 2000] Kumagai, Y.; Konishi, K.; Gomi, T.; Yagishita, H.; Yajima, A.; Yoshikawa, M. Enzymatic properties of dipeptidyl aminopeptidase IV produced by the periodontal pathogen Porphyromonas gingivalis and its participation in virulence (2000), Infect. Immun., 68, 716-724.
[Davy 2000] Davy, A.; Thomsen, K.K.; Juliano, M.A.; Alves, L.C.; Svendsen, I.; Simpson, D.J. Purification and characterization of barley dipeptidyl peptidase IV (2000), Plant Physiol., 122, 425-432.
[Rea 2004] Rea, D.; Lambeir, A.M.; Kumagai, Y.; De Meester, I.; Scharpe, S.; Fueloep, V. Expression, purification and preliminary crystallographic analysis of dipeptidyl peptidase IV from Porphyromonas gingivalis (2004), Acta Crystallogr. Sect. D, D60, 1871-1873.
[Ruth 2007] Ruth, D.M.; Buckley, S.J.; OConnor, B.F.; OFagain, C. Solvent and thermal stability, and pH kinetics, of proline-specific dipeptidyl peptidase IV-like enzyme from bovine serum (2007), Enzyme Microb. Technol., 41, 307-311.
[Dubois 2008] Dubois, V.; Lambeir, A.M.; Van der Veken, P.; Augustyns, K.; Creemers, J.; Chen, X.; Scharpe, S.; De Meester, I. Purification and characterization of dipeptidyl peptidase IV-like enzymes from bovine testes (2008), Front. Biosci., 13, 3558-3568.
[Diez-Torrubia 2010] Diez-Torrubia, A.; Garcia-Aparicio, C.; Cabrera, S.; De Meester, I.; Balzarini, J.; Camarasa, M.J.; Velazquez, S. Application of the dipeptidyl peptidase IV (DPPIV/CD26) based prodrug approach to different amine-containing drugs (2010), J. Med. Chem., 53, 559-572.
[Sharoyan 2013] Sharoyan, S.; Antonyan, A.; Mardanyan, S.; Harutyunyan, H.; Movsisyan, N.; Hovnanyan, N.; Hovnanyan, K. Interaction of dipeptydil peptidase IV with amyloid peptides (2013), Neurochem. Int., 62, 1048-1054.